Organism: Homo sapiens

Steps (the source gives no order):

Step 1: Defective PAPSS2 does not transfer SO4(2-) group to ATP to form APS
Failed reaction: it does not take place, and no products form. Normal inputs: SO4(2-) + ATP
Location: cytosol
Defective catalyst: PAPSS2 mutants, lacking its normal sulfate adenylyltransferase (ATP) activity (EC 2.7.7.4)
In the first step of PAPS biosynthesis, ATP and sulfate react to form adenylyl sulfate (APS) and pyrophosphate (PPi), catalyzed by the ATP sulfurylase domains of the bifunctional enzymes PAPS synthases 1 and 2 (PAPSS1 and 2). PAPSS2 is essential for the sulfation of glycosaminoglycan chains in proteoglycans, a necessary post translational modification. Defective PAPSS2 results in undersulfation of the glycosaminoglycan chains in proteoglycans which causes spondyloepimetaphyseal dysplasia Pakistani type (SEMD PA; MIM:612847), a bone disease characterized by epiphyseal dysplasia with mild metaphyseal abnormalities. Mutations resulting in SEMD PA include S438*, T48R and R329* (Ahmad et al. 1998, ul Haque et al. 1998, Noordam et al. 2009).
Where:
  SO4(2-) = sulfate
  PAPSS2 mutants = any of PAPSS2 R329*, PAPSS2 S438*, PAPSS2 T48R
Evidence (PubMed): 9771708, 19474428, 9714015

Step 2: Defective PAPSS2 does not transfer PO4(2-) group from ATP to APS to form PAPS
Failed reaction: it does not take place, and no products form. Normal inputs: APS + ATP
Location: cytosol
Defective catalyst: PAPSS2 mutants, lacking its normal adenylylsulfate kinase activity (EC 2.7.1.25)
In the second step of PAPS biosynthesis, adenylyl sulfate (APS) is phosphorylated to 3'-phosphoadenylyl sulfate (PAPS), catalyzed by the APS kinase domains of the bifunctional enzymes PAPS synthases 1 and 2 (PAPSS1 and 2). PAPSS2 is essential for the sulfation of glycosaminoglycan chains of proteoglycans, a necessary post-translational modification. Defective PAPSS2 results in undersulfation of proteoglycans which causes spondyloepimetaphyseal dysplasia Pakistani type (SEMD-PA; MIM:612847), a bone disease characterized by epiphyseal dysplasia with mild metaphyseal abnormalities. Mutations resulting in SEMD-PA include S438*, T48R and R329* (Ahmad et al. 1998, ul Haque et al. 1998, Noordam et al. 2009).
Where:
  APS = 5'-adenylyl sulfate(2-)
Evidence (PubMed): 9771708, 19474428, 9714015

Genes (1): PAPSS2

These steps make up the pathway: Defective PAPSS2 causes SEMD-PA
Reactome R-HSA-3560796

Parent pathway: Diseases associated with glycosaminoglycan metabolism

Defects in PAPSS2 cause spondyloepimetaphyseal dysplasia Pakistani type (SEMD-PA; MIM:612847), a bone disease characterized by epiphyseal dysplasia with mild metaphyseal abnormalities. Clinical features include short stature from birth, short and bowed lower limbs, mild brachydactyly, kyphoscoliosis, abnormal gait and enlarged knee joints. Some patients may manifest premature pubarche and hyperandrogenism (Ahmed et al. 1998, Noordam et al. 2009, Miyake et al. 2012).
Evidence (PubMed): 19474428, 9714015, 22791835